Organism: Brucella abortus (strain 2308)

Sub-pathway: L-tryptophan from chorismate
Step 2 of 5: Anthranilate phosphoribosyltransferase, gene trpD (BAB1_1163), UniProt Q2YRR5, EC 2.4.2.18
  N-(5-phospho-beta-D-ribosyl)anthranilate + diphosphate = 5-phospho-alpha-D-ribose 1-diphosphate + anthranilate [RHEA:11768]
  Cofactors: Mg(2+)
  Function: Catalyzes the transfer of the phosphoribosyl group of 5-phosphorylribose-1-pyrophosphate (PRPP) to anthranilate to yield N-(5'-phosphoribosyl)-anthranilate (PRA).
  Evidence for the pathway: by sequence model
Step 3 of 5: N-(5'-phosphoribosyl)anthranilate isomerase, gene trpF (BAB1_2113), UniProt Q2YQW4, EC 5.3.1.24
  N-(5-phospho-beta-D-ribosyl)anthranilate = 1-(2-carboxyphenylamino)-1-deoxy-D-ribulose 5-phosphate [RHEA:21540]
  Evidence for the pathway: by sequence model
Step 4 of 5: Indole-3-glycerol phosphate synthase, gene trpC (BAB1_1164), UniProt Q2YRR4, EC 4.1.1.48
  1-(2-carboxyphenylamino)-1-deoxy-D-ribulose 5-phosphate + H(+) = (1S,2R)-1-C-(indol-3-yl)glycerol 3-phosphate + CO2 + H2O [RHEA:23476]
  Evidence for the pathway: by sequence model
Step 5 of 5: Tryptophan synthase alpha chain, gene trpA (BAB1_2110), UniProt Q2YQW7, EC 4.2.1.20
  (1S,2R)-1-C-(indol-3-yl)glycerol 3-phosphate + L-serine = D-glyceraldehyde 3-phosphate + L-tryptophan + H2O [RHEA:10532]
  Function: The alpha subunit is responsible for the aldol cleavage of indoleglycerol phosphate to indole and glyceraldehyde 3-phosphate.
  Evidence for the pathway: by sequence model
Step 5 of 5: Tryptophan synthase beta chain, gene trpB (BAB1_2112), UniProt Q2YQW5, EC 4.2.1.20
  (1S,2R)-1-C-(indol-3-yl)glycerol 3-phosphate + L-serine = D-glyceraldehyde 3-phosphate + L-tryptophan + H2O [RHEA:10532]
  Cofactors: pyridoxal 5'-phosphate
  Function: The beta subunit is responsible for the synthesis of L-tryptophan from indole and L-serine.
  Evidence for the pathway: by sequence model

Pathway: L-tryptophan biosynthesis (amino-acid biosynthesis) in Brucella abortus (strain 2308).
